Curated chemical-gene interactions, Comparative Toxicogenomics Database
Organism: Mus musculus

The compound results in increased secretion of protein:
- Il1b (PMID 21282739)

Interactions in context:
- [the compound results in increased susceptibility to Acetylmuramyl-Alanyl-Isoglutamine] which results in increased secretion of IL18 protein (PMID 21282739)
- geraniol inhibits the reaction [[the compound co-treated with Acetylmuramyl-Alanyl-Isoglutamine] results in increased secretion of IL1B protein] (PMID 21282739)
- geraniol inhibits the reaction [[the compound co-treated with lipopolysaccharide, E coli O55-B5] results in increased secretion of IL1B protein] (PMID 21282739)
- [the compound co-treated with Acetylmuramyl-Alanyl-Isoglutamine] results in increased secretion of IL1B protein (PMID 21282739)
- [the compound co-treated with lipopolysaccharide, E coli O55-B5] results in increased secretion of IL1B protein (PMID 21282739)
- the compound promotes the reaction [lipopolysaccharide, E coli O55-B5 results in increased secretion of IL1B protein] (PMID 21282739)
- [the compound co-treated with ultra-high molecular weight polyethylene] results in increased cleavage of PARP1 protein (PMID 12507583)
- the compound inhibits the reaction [ultra-high molecular weight polyethylene results in increased secretion of TNF protein] (PMID 12507583)

Effects on cell and tissue processes:
- geraniol inhibits the reaction [[the compound co-treated with Acetylmuramyl-Alanyl-Isoglutamine] results in increased acute-phase response], in Serum (PMID 21282739)
- [the compound co-treated with Acetylmuramyl-Alanyl-Isoglutamine] results in increased acute-phase response, in Serum (PMID 21282739)
- the compound results in increased acute-phase response, in Serum (PMID 21282739)
- [the compound results in increased susceptibility to Acetylmuramyl-Alanyl-Isoglutamine] which results in increased acute-phase response, in Serum (PMID 21282739)
- [the compound co-treated with ultra-high molecular weight polyethylene] results in increased apoptotic DNA fragmentation, in Macrophages, Cell Line (PMID 12507583)
- [the compound co-treated with ultra-high molecular weight polyethylene] results in increased apoptotic process, in Macrophages, Cell Line (PMID 12507583)
- [the compound inhibits the reaction [ultra-high molecular weight polyethylene results in increased secretion of TNF protein]] which results in increased apoptotic process, in Macrophages, Cell Line (PMID 12507583)
- [the compound co-treated with Acetylmuramyl-Alanyl-Isoglutamine] affects cholesterol biosynthetic process, in Serum (PMID 21282739)
- [the compound results in increased susceptibility to Acetylmuramyl-Alanyl-Isoglutamine] which affects cholesterol biosynthetic process, in Serum (PMID 21282739)
- [[the compound results in increased susceptibility to Acetylmuramyl-Alanyl-Isoglutamine] which affects cholesterol biosynthetic process] which results in decreased abundance of Cholesterol, in Serum (PMID 21282739)
- Acetylmuramyl-Alanyl-Isoglutamine promotes the reaction [the compound affects cholesterol metabolic process], in Serum (PMID 21282739)
- Acetylmuramyl-Alanyl-Isoglutamine promotes the reaction [[the compound affects cholesterol metabolic process] which results in decreased abundance of Cholesterol], in Serum (PMID 21282739)
- geraniol inhibits the reaction [[the compound co-treated with Acetylmuramyl-Alanyl-Isoglutamine] affects cholesterol metabolic process], in Serum (PMID 21282739)
- [geraniol inhibits the reaction [[the compound co-treated with Acetylmuramyl-Alanyl-Isoglutamine] affects cholesterol metabolic process]] which results in decreased abundance of Cholesterol, in Serum (PMID 21282739)
- the compound affects cholesterol metabolic process, in Serum (PMID 21282739)
- [the compound affects cholesterol metabolic process] which results in decreased abundance of Cholesterol, in Serum (PMID 21282739)
- geraniol inhibits the reaction [[the compound co-treated with lipopolysaccharide, E coli O55-B5] results in increased positive regulation of nitric oxide biosynthetic process], in RAW 264.7 Cells (PMID 21282739)
- [the compound co-treated with lipopolysaccharide, E coli O55-B5] results in increased positive regulation of nitric oxide biosynthetic process, in RAW 264.7 Cells (PMID 21282739)
- the compound promotes the reaction [lipopolysaccharide, E coli O55-B5 results in increased positive regulation of nitric oxide biosynthetic process], in RAW 264.7 Cells (PMID 21282739)

Compound: Pamidronate (MeSH D000077268)
